Pathway figure: Metabolic pathway map
Paper: Progress in Metabonomics of Type 2 Diabetes Mellitus. Quantao Ma, et al. Molecules. 2018 Jul;23(7):1834. PMC6100487, Figure 3
Possible Homo sapiens genes, matched automatically to the figure's text: CD36, PRKAA1, MTOR, PRKAG1, EIF2AK4, PRKAB2, PRKAB1, PRKAG3, PRKAA2, PRKAG2
